Candidate Homo sapiens genes, from OCR of the figure and alias matching: AGT, GCA, HPR, PGD, TKT, GPD1, GPI

Caption: Differences in enzymes involved in central carbon metabolism between Synechococcus 7942 and Synechocystis 6803 were included. Blue indicates isozymes in Synechocystis 6803 that are missing in Synechococcus 7942. Green indicates isozyme in Synechocystis 6803 with higher amount of isozymes in comparison to Synechococcus 7942. Yellow indicates the newly added oxidative phase of the oxidative pentose phosphate pathway, which is active also during the day (HC condition) in Synechocystis 6803, in contrast to Synechococcus 7942. Transaldolase was omitted due to low flux, and phosphogluconolactonase was neglected for simplicity. White indicates the metabolites whose concentrations are available in the metabolome data set. The model includes the Calvin-Benson cycle, glycogen synthesis (sink from glucose-6-phosphate), photorespiratory pathways, glycolysis, the oxidative pentose pathway and sink reactions (representing the adjacent pathway and the calculation of biomass production). The reversibility of a particular reaction is indicated by two small arrows. Red squares indicate the major carbon reallocation nodes for changing CO2 levels. Purple indicates the involved enzymes: RuBisCO–ribulose-1,5-bisphosphate carboxylase oxygenase, PGK–phosphoglycerate kinase, GAP–glyceraldehyde-3-phosphate dehydrogenase, TPI–triose-phosphate isomerase, ALDO–aldolase, FBPase–fructose-1,6 bisphosphatase, PFK–phosphofructokinase, TKT–transketolase, SBPase–sedoheptulose-1,7 bisphosphatase, RPI –phosphopentose isomerase, PPE–phosphopentose epimerase, PRK –phosphoribulokinase, GPI–glucose-6-phosphate isomerase, G6PD–glucose-6-phosphate dehydrogenase, PGD–phosphogluconate dehydrogenase, PGPase–phosphoglycolate phosphatase, PKET–phosphoketolase, GOX –glycolate oxidase, SGAT–serineglyoxylate transaminase, HPR –hydroxypyruvate reductase, GLYK –glycerate kinase, AGT–alanine-glyoxylate transaminase, TSS –tartronatesemialdehyde synthase, TSR–tartronatesemialdehyde reductase, SHMT–serine hydroxymethyltransferase, GLOX –glyoxylate oxidase, PSAT*–phosphoserine transaminase (3-phosphoglycerate dehydrogenase is, for simplicity, not implemented), PGM–phosphoglycerate mutase, ENO–enolase. Open book symbol indicates an involvement of metabolite in other reaction(s).
Paper: Different strategies of metabolic regulation in cyanobacteria: from transcriptional to biochemical control. Jiri Jablonsky, et al. Sci Rep. 2016;6:33024. PMC5017163, F1
Pathway figure: Different strategies of metabolic regulation in cyanobacteria: from transcriptional to biochemical control
